Thiamine diphosphate biosynthesis in Nitrobacter winogradskyi (strain ATCC 25391 / DSM 10237 / CIP 104748 / NCIMB 11846 / Nb-255)

Class: Cofactor biosynthesis

Member: Phosphomethylpyrimidine synthase, gene thiC (Nwi_2468), UniProt Q3SPS0, EC 4.1.99.17
  5-amino-1-(5-phospho-beta-D-ribosyl)imidazole + S-adenosyl-L-methionine = 4-amino-2-methyl-5-(phosphooxymethyl)pyrimidine + CO + 5'-deoxyadenosine + formate + L-methionine + 3 H(+) [RHEA:24840]
  Cofactors: [4Fe-4S] cluster
  Function: Catalyzes the synthesis of the hydroxymethylpyrimidine phosphate (HMP-P) moiety of thiamine from aminoimidazole ribotide (AIR) in a radical S-adenosyl-L-methionine (SAM)-dependent reaction.
  Evidence for the pathway: by sequence model
Member: Thiazole synthase, gene thiG (Nwi_2466), UniProt Q3SPS2, EC 2.8.1.10
  [ThiS sulfur-carrier protein]-C-terminal-Gly-aminoethanethioate + 2-iminoacetate + 1-deoxy-D-xylulose 5-phosphate = [ThiS sulfur-carrier protein]-C-terminal Gly-Gly + 2-[(2R,5Z)-2-carboxy-4-methylthiazol-5(2H)-ylidene]ethyl phosphate + 2 H2O + H(+) [RHEA:26297]
  Location: Cytoplasm
  Evidence for the pathway: by sequence model
